PCBD2: innate immunity interactions
Curated in InnateDB. Organism: Homo sapiens.

- APP interacts with PCBD2 (physical association). protein array, PMID 21832049